Participants:
- 1-hexadecanoyl-sn-glycero-3-phosphoethanolamine [1-hexadecanoyl-sn-glycero-3-phosphoethanolamine zwitterion]: CHEBI:73004; formula C21H44NO7P, charge 0; SMILES CCCCCCCCCCCCCCCC(=O)OC[C@@H](O)COP(=O)([O-])OCC[NH3+]
- (9Z)-hexadecenoyl-CoA [palmitoleoyl-CoA(4−)]: CHEBI:61540; formula C37H60N7O17P3S, charge -4; SMILES CCCCCC/C=C\CCCCCCCC(=O)SCCNC(=O)CCNC(=O)[C@H](O)C(C)(C)COP(=O)([O-])OP(=O)([O-])OC[C@H]1O[C@@H](n2cnc3c(N)ncnc32)[C@H](O)[C@@H]1OP(=O)([O-])[O-]
- 1-hexadecanoyl-2-(9Z)-hexadecenoyl-sn-glycero-3-phosphoethanolamine [1-hexadecanoyl-2-[(9Z)-hexadec-9-enoyl]-sn-glycero-3-phosphoethanolamine zwitterion]: CHEBI:73999; formula C37H72NO8P, charge 0; SMILES CCCCCC/C=C\CCCCCCCC(=O)O[C@H](COC(=O)CCCCCCCCCCCCCCC)COP(=O)([O-])OCC[NH3+]
- CoA [coenzyme A(4−)]: CHEBI:57287; formula C21H32N7O16P3S, charge -4; SMILES CC(C)(COP(=O)([O-])OP(=O)([O-])OC[C@H]1O[C@@H](n2cnc3c(N)ncnc32)[C@H](O)[C@@H]1OP(=O)([O-])[O-])[C@@H](O)C(=O)NCCC(=O)NCCS
Reaction SMILES (left to right): CCCCCCCCCCCCCCCC(=O)OC[C@@H](O)COP(=O)([O-])OCC[NH3+].CCCCCC/C=C\CCCCCCCC(=O)SCCNC(=O)CCNC(=O)[C@H](O)C(C)(C)COP(=O)([O-])OP(=O)([O-])OC[C@H]1O[C@@H](N2C=NC3=C2N=CN=C3N)[C@H](O)[C@@H]1OP(=O)([O-])[O-]>>[H][C@@](COC(=O)CCCCCCCCCCCCCCC)(COP(=O)([O-])OCC[NH3+])OC(=O)CCCCCCC/C=C\CCCCCC.CC(C)(COP(=O)([O-])OP(=O)([O-])OC[C@H]1O[C@@H](N2C=NC3=C2N=CN=C3N)[C@H](O)[C@@H]1OP(=O)([O-])[O-])[C@@H](O)C(=O)NCCC(=O)NCCS
Status: approved, chemically balanced.

Enzymes curated in Swiss-Prot (6 proteins, 5 organisms):
- Drosophila melanogaster (Fruit fly): oys, Lysophospholipid acyltransferase 6 (Q6NN55; physiological direction left-to-right; experimental; PMID:19864461); frj, Membrane-bound acylglycerophosphatidylinositol O-acyltransferase frj (Q9VMD5; physiological direction left-to-right; experimental; PMID:19864461)
- Homo sapiens (Human): MBOAT2, Membrane-bound glycerophospholipid O-acyltransferase 2 (Q6ZWT7; physiological direction left-to-right; experimental; PMID:18772128)
- Gallus gallus (Chicken): mboat2, Membrane-bound glycerophospholipid O-acyltransferase 2 (Q5ZKL6; physiological direction left-to-right; by similarity)
- Mus musculus (Mouse): Mboat2, Membrane-bound glycerophospholipid O-acyltransferase 2 (Q8R3I2; physiological direction left-to-right; by similarity)
- Rattus norvegicus (Rat): Mboat2, Membrane-bound glycerophospholipid O-acyltransferase 2 (Q3T1J2; physiological direction left-to-right; by similarity)

Literature: PMID:18772128, PMID:19864461

These participants make up RHEA:37419: 1-hexadecanoyl-sn-glycero-3-phosphoethanolamine + (9Z)-hexadecenoyl-CoA = 1-hexadecanoyl-2-(9Z)-hexadecenoyl-sn-glycero-3-phosphoethanolamine + CoA
Gene Ontology function: GO:0106262 1-acylglycerophosphoethanolamine O-acyltransferase activity
Specific form of: (9Z)-hexadecenoyl-CoA + a 1-acyl-sn-glycero-3-phosphoethanolamine = 1-acyl-2-(9Z)-hexadecenoyl-sn-glycero-3-phosphoethanolamine + CoA (RHEA:37727)
